Pathway figure: Autophagy Pathways in the Genesis of Plasmodium-Derived Microvesicles: A Double-Edged Sword?
Paper: Autophagy Pathways in the Genesis of Plasmodium-Derived Microvesicles: A Double-Edged Sword?. Inès Leleu, et al. Life (Basel). 2022 Mar;12(3):415. PMC8955828, F1
Candidate Homo sapiens genes, from OCR of the figure and alias matching: ATG5, NBR1, LAP

Caption: Host autophagy pathways and Plasmodium-derived microvesicles. (A) Plasmodium sporozoite infects a hepatocyte by invagination of the host cell membrane, thus forming a transient vacuole (TV) or parasitophorous vacuole (PV). If parasites are unable to discard their unnecessary organelles, or correctly remodel their vacuole, the PI3K complex is formed at the vacuole membrane, and leads to parasite elimination by cytosolic lysosomes. Although LC3 is observed transiently at the vacuole membrane, it is not essential for efficient Plasmodium degradation. This elimination, called PI3P-associated sporozoite elimination (PASE), occurs during the early intrahepatic stage. During the late intrahepatic stage, when the parasite starts its differentiation and multiplication, the PVM enclosing the parasite can be labelled by LC3 promoted by Atg5, resulting in the host Plasmodium-associated autophagy-related (PAAR) response. This pathway, associated with ubiquitin, sqstm1/p62, and Nbr1, is independent of PI3k, Rb1cc1, and Ulk complexes, and does not necessarily lead to clearance of the parasite, as it can avoid fusion with lysosomes by remodeling its vacuolar membrane. (B) After leaving the liver, merozoites invade RBCs. The parasite is able to produce Plasmodium-derived microvesicles by autophagy, using PbAATG, in order to transport genetic information and promote gametocytogenesis. However, pMVs can also induce a pro-inflammatory response. (C) PbA-MVs are transferred from iRBCs to astrocytes inside a PVM directly targeted by LC3-II to form a LAPosome. This then fuses with lysosomes, resulting in parasite clearance. This LC3-associated phagocytosis (LAP) pathway, an unconventional autophagy pathway, induces a pro-inflammatory response in astrocytes, leading to ECM.
